# ArgR regulon

Organism: Lactococcus lactis subsp. lactis Il1403
Source: RegPrecise 3
Regulator type: Transcription factor
Regulation mode: repressor, activator
Size: 15 genes in 6 operons
Method: comparative genomics reconstruction; positions are relative to the first gene's start codon

Regulated operons:
- arcB-arcD-arcC-arcC. Sites: ATTCATTAAATATAATAA at -42 (score 4); ATATAATAAAAATAGAAA at -33 (score 4.5). Genes: arcB (L0109): Ornithine carbamoyltransferase (EC 2.1.3.3); arcD (L94890): Arginine/ornithine antiporter; arcC (L93826): Carbamate kinase (EC 2.7.2.2); arcC (L92850): Carbamate kinase (EC 2.7.2.2).
- argS. Site: ATAGCATAATTATACCAT at -69 (score 4.7). Genes: argS (L0344): Arginyl-tRNA synthetase (EC 6.1.1.19).
- artQ-artM. Sites: AATTAATTATTATACATT at -105 (score 4.7); ATATTATAATTATGCTAT at -63 (score 4.7); TTTTTATAAAAATAGAAA at -41 (score 4.5). Genes: artQ (L38650): Arginine ABC transporter, permease protein; artM (L37916): Arginine ABC transporter, ATP-binding protein.
- argC-argJ-argD-argB-argF. Sites: AAAGTATAATAATACATA at -82 (score 5.4); AGTGTATAAAAATACATA at -32 (score 5.5); AGTGTGTAAATATGAAAA at -11 (score 4.6). Genes: argC (L0104): N-acetyl-gamma-glutamyl-phosphate reductase (EC 1.2.1.38); argJ (L0105): Glutamate N-acetyltransferase (EC 2.3.1.35) / N-acetylglutamate synthase (EC 2.3.1.1); argD (L0106): Acetylornithine aminotransferase (EC 2.6.1.11); argB (L0107): Acetylglutamate kinase (EC 2.7.2.8); argF (L0108): Ornithine carbamoyltransferase (EC 2.1.3.3).
- argG-argH. Sites: AACGCATATTTATACAAA at -83 (score 4.2); AATGAATAAATATGCTGT at -55 (score 5.1). Genes: argG (L126739): Argininosuccinate synthase (EC 6.3.4.5); argH (L0114): Argininosuccinate lyase (EC 4.3.2.1).
- artP. Sites: AATTAATAAAAATTCACT at -190 (score 4.8); ATTAAATAATTATAATAT at -107 (score 4.7); ATAATATAAATATGCAAA at -96 (score 5.1); AATGTATAATTATACTTA at -55 (score 5.3). Genes: artP (L158343): Arginine ABC transporter, substrate-binding protein.

Biological process: Arginine biosynthesis; Arginine degradation
Effector: Arginine
Regulator family: ArgR
Regulator locus tag: L82250, L0110
Regulog: ArgR - Streptococcaceae
